MNXR174088: alpha-mannoside beta-1,6-N-acetylglucosaminyltransferase

Reaction: UDP (MNXM1102128) + 6-26-BISN-ACETYL-ETCETERA-MANNOSYL-R (MNXM488748) = UDP-N-acetyl-alpha-D-glucosamine (MNXM1104529) + 6-2-N-ACETYL-ETCETERA-MANNOSYL-R (MNXM488747)
Not balanced or not checked.
Compounds:
- UDP (MNXM1102128; chebi:58223), C9H11N2O12P2, charge -3, SMILES O=C1C=CN([C@@H]2O[C@H](COP(=O)([O-])OP(=O)([O-])[O-])[C@@H](O)[C@H]2O)C(=O)N1
- 6-26-BISN-ACETYL-ETCETERA-MANNOSYL-R (MNXM488748; seedM:cpd22180), C28H47N2O21*, charge 0, SMILES [*]O[C@H]1[C@H](O)[C@H](O)[C@H](O)O[C@@H]1CO[C@H]1O[C@H](CO[C@@H]2O[C@H](CO)[C@@H](O)[C@H](O)[C@H]2NC(C)=O)[C@@H](O)[C@H](O)[C@@H]1O[C@@H]1O[C@H](CO)[C@@H](O)[C@H](O)[C@H]1NC(C)=O
- UDP-N-acetyl-alpha-D-glucosamine (MNXM1104529; chebi:57705), C17H25N3O17P2, charge -2, SMILES CC(=O)N[C@H]1[C@@H](OP(=O)([O-])OP(=O)([O-])OC[C@H]2O[C@@H](N3C=CC(=O)NC3=O)[C@H](O)[C@@H]2O)O[C@H](CO)[C@@H](O)[C@@H]1O
- 6-2-N-ACETYL-ETCETERA-MANNOSYL-R (MNXM488747; seedM:cpd22179), C23H38N2O17*3, charge 1, SMILES [*][NH2+][C@H](C([*])=O)C([*])O[C@H]1[C@H](O)[C@H](O)[C@H](O)O[C@@H]1CO[C@H]1O[C@H](CO)[C@@H](O)[C@H](O)[C@@H]1O[C@@H]1O[C@H](CO)[C@@H](O)[C@H](O)[C@H]1NC(C)=O
EC numbers: 2.4.1.155 (alpha-1,6-mannosyl-glycoprotein 6-beta-N-acetylglucosaminyltransferase)

The same reaction in each source database:
- ModelSEED rxn17533 (alpha-mannoside beta-1,6-N-acetylglucosaminyltransferase; 2.4.1.155-RXN.c; GnTV; N-acetylglucosaminyltransferase V; UDP-N-acetyl-D-glucosamine:6-[2-(N-acetyl-beta-D-glucosaminyl)-alpha-D-mannosyl]-glycoprotein 6-beta-N-acetyl-D-glucosaminyltransferase; UDP-N-acetylglucosamine:alpha-mannoside-beta1,6 N-acetylglucosaminyltransferase; alpha-1,3(6)-mannosylglycoprotein beta-1,6-N-acetylglucosaminyltransferase; alpha-1,6-mannosyl-glycoprotein 6-beta-N-acetylglucosaminyltransferase; uridine diphosphoacetylglucosamine-alpha-mannoside beta1->6-acetylglucosaminyltransferase): UDP-N-acetylglucosamine + 6-2-N-ACETYL-ETCETERA-MANNOSYL-R = UDP + 6-26-BISN-ACETYL-ETCETERA-MANNOSYL-R
